Organism: Mus musculus

Receptors in cell-cell communication lists:
1. Chrm1 (Muscarinic acetylcholine receptor M1): listed by CellChatDB v2; Ach signalling; non-protein signaling; PMID 33674322, 25176177
2. Chrm2 (Muscarinic acetylcholine receptor M2): listed by CellChatDB v2; Ach signalling; non-protein signaling; PMID 33674322, 25176177
3. Chrm3 (Muscarinic acetylcholine receptor M3): listed by CellChatDB v2; Ach signalling; non-protein signaling; PMID 33674322, 25176177
4. Chrm4 (Muscarinic acetylcholine receptor M4): listed by CellChatDB v2; Ach signalling; non-protein signaling; PMID 33674322, 25176177
5. Chrm5 (Muscarinic acetylcholine receptor M5): listed by CellChatDB v2; Ach signalling; non-protein signaling; PMID 33674322, 25176177
6. Chrna1+Chrnb1+Chrnd: listed by CellChatDB v2; Ach signalling; non-protein signaling; PMID 33674322
7. Chrna3+Chrnb4: listed by CellChatDB v2; Ach signalling; non-protein signaling; PMID 33674322
8. Chrna4+Chrnb2: listed by CellChatDB v2; Ach signalling; non-protein signaling; PMID 33674322
9. Chrna7 (Neuronal acetylcholine receptor subunit alpha-7): listed by CellChatDB v2; Ach signalling; non-protein signaling; PMID 33674322

Ligand: Slc5a7+Chat